Other;SLC;SLC34
Organism: Homo sapiens
Source: Almen2009, classes

Members (3):
1. SLC34A1, SLC34A2, SLC34A3